Caption: Schematic representation of potential mechanisms of the neuroprotective effects of PERK pathway after ICH. Following ICH caused by autologous whole blood or other blood components (especially Fe3+ and Fe2+), the activation of ER stress activates the PERK pathway and increases the protein amounts of p-PERK, p-eIF2α and ATF4. The activation of PERK pathway blocks the initiation process of translation and synthesis of protein, leading to neuronal apoptosis.
Paper: The Blood Component Iron Causes Neuronal Apoptosis Following Intracerebral Hemorrhage via the PERK Pathway. Muyao Wu, et al. Front Neurol. 2020;11:588548. PMC7793836, F6
Pathway figure: Potential mechanisms of the neuroprotective effects of PERK pathway after ICH
